Organism: Homo sapiens

Steps, following the curated links (steps without a link are placed after those that make their inputs):

Step 1. C2orf47:AFG3L2 binds the transit peptide of SMDT1
C2orf47:AFG3L2:SPG7:PHB:PHB2 + proSMDT1 → proSMDT1:C2orf47:AFG3L2:SPG7:PHB:PHB2
Takes place in: mitochondrial inner membrane
C2orf47 exists in a large complex containing AFG3L2 and SPG7, which exist in a large complex containing SPG7 (Paraplegin) in the mitochondrial matrix and binds the transit peptide of proSMDT1 (proEMRE). The binding stabilizes SMDT1 perhaps by preventing backsliding of SMDT1 into the intermembrane space (Konig et al. 2016).
Where:
  C2orf47:AFG3L2:SPG7:PHB:PHB2 = complex of SPG7, C2orf47 (MAIP1), AFG3L2:Zn2+, PHB:PHB2 ring
  AFG3L2:Zn2+ = complex of AFG3L2, Zn2+
  PHB:PHB2 ring = complex of 14 PHB:PHB2
  PHB:PHB2 = complex of PHB2, PHB (PHB1)(2-272)
  proSMDT1:C2orf47:AFG3L2:SPG7:PHB:PHB2 = complex of C2orf47:AFG3L2:SPG7:PHB:PHB2, proSMDT1
References, PMID: 27642048
Leads to: step 2

Step 2. PMPCA:PMPCB cleaves the transit peptide of proSMDT1 (proEMRE)
proSMDT1:C2orf47:AFG3L2:SPG7:PHB:PHB2 [mitochondrial inner membrane] → SMDT1 transit peptide [mitochondrial matrix] + C2orf47:AFG3L2:SPG7:PHB:PHB2 [mitochondrial inner membrane] + SMDT1 [mitochondrial inner membrane]
Catalysed by: Mitochondrial processing peptidase [mitochondrial matrix], metalloendopeptidase activity (active unit: PMPCB) (EC 3.4.24.-)
The mitochondrial endopeptidase PMPCA:PMPCB cleaves the transit peptide of proSMDT1 (proEMRE) yielding SMDT1 (Konig et al. 2016). Mature SMDT1 is assembled into the MCU complex where it serves to bridge the MCU pore and the MCU regulators MICU1 and MICU2 (or MICU3 in neurons).
Where:
  Mitochondrial processing peptidase = complex of PMPCB:Zn2+, PMPCA
  PMPCB:Zn2+ = complex of PMPCB, Zn2+
References, PMID: 27642048
Leads to: step 4, step 3
Leads on, in another pathway, to: MCU translocates calcium from the mitochondrial intermembrane space to the mitochondrial matrix

Step 3. SMDT1 assists in assembling MCU, MCUB, MICU1, MICU2 (or MICU3) yielding the MCU complex
MICU1 + MICU2,3 + MCUB + MCU + SMDT1 → MCU complex
Takes place in: mitochondrial inner membrane
During or after processing of the transit peptide of proSMDT1 (proEMRE), the mature SMDT1 is incorporated with MCU, MCUB, MICU1, and MICU2 (or MICU3 in neurons) into the mitochondrial calcium uniporter (MCU) complex (Konig et al. 2016). MCUR1 may also be a member of the MCU complex, however this is controversial.
Where:
  MICU2,3 = any of MICU2, MICU3
  MCU complex = complex of MICU1, MICU2,3, MCUB, MCU, SMDT1
References, PMID: 27642048

Step 4. AFG3L2 (m-AAA protease) degrades SMDT1 that is not assembled in MCU
Failed reaction: it does not take place, and no products form. Normal inputs: SMDT1
Takes place in: mitochondrial inner membrane
Defective catalyst: C2orf47:AFG3L2:SPG7:PHB:PHB2, lacking its normal metalloendopeptidase activity (active unit: AFG3L2:Zn2+) (EC 3.4.24.-)
Free SMDT1 (EMRE) that is not complexed with MICU1 and MICU2 (or MICU3) is degraded by AFG3L2 (m-AAA protease) (Konig et al. 2016). This degradation appears to prevent the formation of MCU complexes that contain MCU and SMDT1 but lack MICU1 and MICU2 (or MICU3) and are therefore unregulated.
References, PMID: 27642048

Step 5. YME1L1 proteolyzes unassembled proSMDT1
Inputs: proSMDT1
Takes place in: mitochondrial inner membrane
Catalysed by: SPY complex, metalloendopeptidase activity (active unit: YME1L1:Zn2+) (EC 3.4.24.-)
ProSMDT1 (proEMRE) that is not bound by C2orf47:AFG3L2 and processed by PMPCA,B is proteolyzed by YME1L1 (Konig et al. 2016) in a large complex containing STOML2 (SLP2) and PARL (Wai et al. 2016). Thus YME1L1 appears to prevent accumulation of proSMDT1.
Where:
  SPY complex = complex of STOML2, YME1L1:Zn2+, PARL
  YME1L1:Zn2+ = complex of Zn2+, YME1L1
References, PMID: 27737933, 27642048

Members (16): AFG3L2, MAIP1, MCU, MCUB, MICU1, MICU2, MICU3, PARL, PHB1, PHB2, PMPCA, PMPCB, SMDT1, SPG7, STOML2, YME1L1

These steps make up the pathway: Processing of SMDT1
Reactome R-HSA-8949664

Part of: Mitochondrial calcium ion transport

Proteolytic processing of proSMDT1 (proEMRE) regulates assembly of properly regulated mitochondrial calcium uniporter (MCU) complex (Konig et al. 2016). C2orf47 (MAIP) in a complex with AFG3L2 (m-AAA protease) binds the transit peptide of proSMDT1, promotes cleavage of the transit peptide by mitochondrial processing endopeptidase, and prevents proteolytic destruction of proSMDT1. SMDT1 that is not then incorporated with the regulatory subunits MICU1 and MICU2 (or MICU1 and MICU3 in neurons) into the MCU complex is degraded by AFG3L2, preventing assembly of unregulated MCU. Unprocessed proSMDT1 is proteolyzed by YME1L1.
References, PMID: 27642048